indole-3-carbonyl nitrile 4-hydroxylase
Rhea reaction RHEA:57864

Enzyme classification: EC 1.14.14.165, indole-3-carbonyl nitrile 4-hydroxylase
Equation: indole-3-carbonyl nitrile + reduced [NADPH--hemoprotein reductase] + O2 = 4-hydroxy-indole-3-carbonyl nitrile + oxidized [NADPH--hemoprotein reductase] + H2O + H(+)
Left side:
- indole-3-carbonyl nitrile: CHEBI:142139; formula C10H6N2O, charge 0; SMILES N#CC(=O)c1c[nH]c2ccccc12
- reduced [NADPH--hemoprotein reductase]: GENERIC:11964; reactive part FMNH2 (CHEBI:57618)
- O2 [dioxygen]: CHEBI:15379; formula O2, charge 0; SMILES O=O
Right side:
- 4-hydroxy-indole-3-carbonyl nitrile: CHEBI:142138; formula C10H6N2O2, charge 0; SMILES N#CC(=O)c1c[nH]c2cccc(O)c12
- oxidized [NADPH--hemoprotein reductase]: GENERIC:11965; reactive part FMN (CHEBI:58210)
- H2O [water]: CHEBI:15377; formula H2O, charge 0; SMILES O
- H(+) [hydron]: CHEBI:15378; formula H, charge 1; SMILES [H+]
Reaction SMILES (left to right): N#CC(=O)C1=CNC2=C1C=CC=C2.CC1=C(C)C=C2C(=C1)NC1=C(NC(=O)NC1=O)N2C[C@H](O)[C@H](O)[C@H](O)COP(=O)([O-])[O-].O=O>>N#CC(=O)C1=CNC2=C1C(O)=CC=C2.CC1=C(C)C=C2C(=C1)/N=C1/C(=O)[N-]C(=O)N=C1N2C[C@H](O)[C@H](O)[C@H](O)COP(=O)([O-])[O-].[H]O[H].[H+]
Status: approved, chemically balanced.
Gene Ontology function: GO:0106149 indole-3-carbonyl nitrile 4-hydroxylase activity
Cross-references: MetaCyc RXN-20040

Enzymes curated in Swiss-Prot (1 proteins, 1 organisms):
- Arabidopsis thaliana (Mouse-ear cress): CYP82C2, Xanthotoxin 5-hydroxylase CYP82C2 (O49394; experimental; PMID:26352477)

Literature: PMID:26352477
